# TEAD2-YAP DNA-protein complex

Organism: Mus musculus
Source: CORUM
Purification: affinity chromatography technologies;  cosedimentation through density gradients
Reference: PMID 11358867

The authors demonstrated that TEAD-1, -2, -3, and -4 each bound YAP with essentially the same efficiency. The authors demonstrated that TEAD-dependent transcription in vivo required YAP protein with a functional TEAD binding domain as well as a TEAD protein with a functional DNA binding domain. Localization experiments showed TEAD proteins and YAP in different cellular compartments, TEAD mainly in the nucleus, YAP mainly in the cytoplasm. It was confirmed that most of the YAP protein existed as a complex with 14-3-3 and T11 (a unidentified protein). YAP can then be transported into and out of the nucleus, where it forms a transcriptionally active complex with TEAD.

Subunits (2):
- Tead2 (TEA domain family member 2): Transcriptional enhancer factor TEF-4
- Yap1 (yes-associated protein 1): Transcriptional coactivator YAP1

Functions: positive regulation of transcription, DNA-templated; DNA binding; nucleus
